Synthesis and Significance of Arachidonic Acid, a Substrate for Cyclooxygenases, Lipoxygenases, and Cytochrome P450 Pathways in the Tumorigenesis of Glioblastoma Multiforme, Including a Pan-Cancer Comparative Analysis
Synthesis and Significance of Arachidonic Acid, a Substrate for Cyclooxygenases, Lipoxygenases, and Cytochrome P450 Pathways in the Tumorigenesis of Glioblastoma Multiforme, Including a Pan-Cancer Comparative Analysis. Jan Korbecki, et al. Cancers (Basel). 2023 Feb;15(3):946. PMC9913267, F7

Cytochrome P450 pathway. ARA 20:4n-6 can be converted in the cytochrome P450 pathway, resulting in the formation of various ETT and HETE. ETT can undergo further transformations where they are incorporated into glycerophospholipids in the sn-2 position; in this form, they build the cell membrane and intracellular membranes. In addition, the epoxide bond in ETT can be transformed by EPHX1 and EPHX2 into two hydroxyl groups, resulting in the formation of various DHET. ETT can also undergo ω-hydroxylation, which results in the formation of various HEET. ETT can be converted with COX. 5,6-EET then produces 5,6-epoxy-PGH2, whereas 8,9-EET produces either 8,9,11-EHET or 8,9,15-EHET. ↑—higher expression of given enzymes in GBM tumor relative to healthy tissue; ↓—lower expression of given enzymes in GBM tumor relative to healthy tissue.

Automatic matches of the figure's words to Homo sapiens gene names (unchecked): COX5A
